# The Putative Actinobacterial Holin-X (Hol-X) Family (TC 1.E.34)

Transporter Classification Database family. Class 1: Channels/Pores; subclass 1.E: Holins. Superfamily: Holin III Superfamily.

The Hol-X family was retrieved as a distant member of TC family 1.E.20. The functions of its members are not known.